Relations of Homo sapiens ACOT4 in HumanCyc, through Pathway Commons
These relations were computed from reaction records, so a cited paper may support only one of the underlying steps.

ACOT4 catalyses a step that follows the step catalysed by MMUT [PMID 1346616, 16940157].
ACOT4 catalyses a step that precedes the step catalysed by AACS [PMID 16940157]; ABHD14B [PMID 16940157, 31478652]; ACAA1 [PMID 1679347, 3821403, 6766863, 7487879, 7649996, 7775433 and 41 more]; ACAA2 [PMID 16940157, 18371312]; ACAT1 [PMID 5725512, 16940157, 17371050]; ACAT2 [PMID 15733928, 16940157]; ACLY [PMID 16940157, 22718913]; ACSF3 [PMID 16940157, 21846720]; ACSL3 [PMID 9153233, 9784915, 10092594, 10479480, 10578051, 10675551 and 12 more]; ACSL6 [PMID 15655248, 16940157]; ACSM1 [PMID 10434065, 11470804, 16940157]; ACSM3 [PMID 16940157]; ACSM4 [PMID 16940157]; ACSM5 [PMID 16940157]; ACSM6 [PMID 16940157]; ACSS1 [PMID 16940157]; ACSS2 [PMID 10843999, 16940157]; ACSS3 [PMID 16940157]; ALDH1B1 [PMID 16940157]; ALDH3A1 [PMID 16940157]; ALDH3B1 [PMID 16940157]; ALDH3B2 [PMID 16940157]; ALDH6A1 [PMID 1527093, 10947204, 16940157]; BCKDHA [PMID 2365818, 3718468, 9621512, 16940157]; BCKDHB [PMID 2365818, 3718468, 9621512, 16940157].
ACOT4 catalyses a step that precedes the step catalysed by CPT1A [PMID 9691089, 16940157]; CPT1B [PMID 9344464, 16940157]; CPT1C [PMID 16940157]; CPT2 [PMID 1528846, 16940157]; DBT [PMID 2365818, 3718468, 9621512, 16940157]; DHTKD1 [PMID 16940157, 23141293]; DLD [PMID 2365818, 3718468, 9621512, 16940157]; HADHB [PMID 7639525, 16940157]; SCP2 [PMID 1703300, 8656081, 9153233, 9245689, 10092594, 10578051 and 13 more]; SLC27A4 [PMID 15653672, 16940157]; SLC27A5 [PMID 16940157].
ACOT4 controls consumption of palmitoyl-CoA(4-) [PMID 16940157]; succinyl-CoA(5-) [PMID 15007068, 16940157, 18538142].
ACOT4 controls production of hexadecanoate [PMID 16940157]; succinate(2-) [PMID 15007068, 16940157, 18538142].